Characteristic features of Hsp70s

Organism: Plasmodium falciparum 3D7
Source: Malaria Parasite Metabolic Pathways (MPMP)

Category: Biochemistry > Post-translational - Chaperones and protein structure modifications

Proteins in the map:
- PF3D7_0818900: PfHsp70-1
- PF3D7_0831700: PfHsp70-x
- PF3D7_0917900: PfHsp70-2
- PF3D7_1134000: PfHsp70-3
- PF3D7_1344200: PfHsp70-y
